MNXR103008: Phospholipase A2 (phosphatidylglycerol, n-C18:0) (periplasm)

Reaction: 2 H(+) (MNXM1) + octadecanoate (MNXM236) + 1-octadecanoyl-sn-glycero-3-phospho-(1'-sn-glycerol) (MNXM739301) = distearoyl phosphatidylglycerol (MNXM737492) + H2O (WATER)
Mass and charge balanced.
Compounds:
- H(+) (MNXM1; mnx:PROTON), H, charge 1, SMILES [H+]
- octadecanoate (MNXM236; chebi:25629), C18H35O2, charge -1, SMILES CCCCCCCCCCCCCCCCCC(=O)[O-]
- 1-octadecanoyl-sn-glycero-3-phospho-(1'-sn-glycerol) (MNXM739301; chebi:72827), C24H48O9P, charge -1, SMILES CCCCCCCCCCCCCCCCCC(=O)OC[C@@H](O)COP(=O)([O-])OC[C@@H](O)CO
- distearoyl phosphatidylglycerol (MNXM737492; chebi:61056), C42H83O10P, charge 0, SMILES CCCCCCCCCCCCCCCCCC(=O)OCC(COP(=O)(O)OCC(O)CO)OC(=O)CCCCCCCCCCCCCCCCC
- H2O (WATER; mnx:WATER), H2O, charge 0, SMILES [H]O[H]

The same reaction in each source database:
- BiGG PLIPA2G180pp (Phospholipase A2 (phosphatidylglycerol, n-C18:0) (periplasm)): 1-Acyl-sn-glycero-3-phosphoglycerol (n-C18:0) + H+ + Octadecanoate (n-C18:0) = H2O H2O + Phosphatidylglycerol (dioctadecanoyl, n-C18:0)
